lncRNA: INXS
Species: Homo sapiens
Database: OmniPath curated lncRNA targets

Targets, direction not stated (1):
- BCL2L1 (BCL2 like 1): ncRDeathDB; PMID 24992962
